Relations of Homo sapiens ACACA in PhosphoSitePlus, through Pathway Commons

ACACA has its phosphorylation controlled by PRKAA1 [PMID 11052978, 14985505, 15024086, 15107497, 15371448, 15383373 and 122 more]; PRKAA2 [PMID 11052978, 14985505, 15024086, 15107497, 15371448, 15383373 and 122 more].
ACACA has its state changed by PRKAA1 [PMID 11052978, 14985505, 15024086, 15107497, 15371448, 15383373 and 122 more]; PRKAA2 [PMID 11052978, 14985505, 15024086, 15107497, 15371448, 15383373 and 122 more].